Biosynthesis of Hyellamid in Hyella patelloides LEGE 07179

Organism: Hyella patelloides LEGE 07179 (NCBI taxon 945734)
Biosynthetic class: other (glycosylated N-acyl tyrosine-derived eneamide)
Locus: PQ095878.1, positions 10218-21745. Evidence linking the locus to the compound: Homology-based prediction [doi:10.1021/acs.jnatprod.4c00968]
Annotation: completeness unknown, quality questionable.

Compounds
Hyellamid: C29H45NO7, 519.3200 Da; SMILES CC(OC1C(O)C(OC2=CC=C(/C=C/NC(CCCCCCCCCCCCC)=O)C=C2)OCC1O)=O; structure evidence: Mass spectrometry [doi:10.1021/acs.jnatprod.4c00968]

Annotated genes
hyeA (XLZ06438.1): transporter
hyeB (XLZ06439.1): Decarboxylative oxidase / dehydrogenase
hyeC (XLZ06440.1): Fatty acyltransferase
hyeD (XLZ06441.1): Response regulator
hyeE (XLZ06442.1): sensor histidine kinase
hyeF (XLZ06443.1): hypothetical protein
hyeG (XLZ06444.1): O-acetyltransferase
hyeH (XLZ06445.1): fatty acid desaturase

Enzyme order: HyeC->HyeB->HyeH->HyeG => Hyellamide [doi:10.1021/acs.jnatprod.4c00968]

References: doi:10.1021/acs.jnatprod.4c00968